Organism: Homo sapiens
Category: Drug Action

Proteins:
Tropomyosin alpha-1 chain (TPM1, P09493); Tropomyosin beta chain (TPM2, P07951); Beta-1 adrenergic receptor (ADRB1, P08588); Ryanodine receptor 2 (RYR2, Q92736); cAMP-dependent protein kinase type I-alpha regulatory subunit (PRKAR1A, P10644); Sodium/calcium exchanger 1 (SLC8A1, P32418); Sarcoplasmic/endoplasmic reticulum calcium ATPase 2 (ATP2A2, P16615); cAMP-dependent protein kinase catalytic subunit alpha (PRKACA, P17612)

Compounds and other labels in the diagram:
Activation; Adenosine diphosphate; Adenosine triphosphate; Calcium; Epinephrine; Esmolol; Phosphate; Propranolol; Sodium; Troponin; Water

Description:
Esmolol is a cardioselective beta 1 blocker. It can be administered orally, where it passes through hepatic portal circulation, and enters the bloodstream and travels to act on cardiomyocytes. In bronchial and vascular smooth muscle, esmolol can compete with epinephrine for beta-2 adrenergic receptors. By competing with catecholamines for adrenergic receptors, it inhibits sympathetic stimulation of the heart. The reduction of neurotransmitters binding to beta receptor proteins in the heart inhibits adenylate cyclase type 1. Because adenylate cyclase type 1 typically activates cAMP synthesis, which in turn activates PKA production, which then activates SRC and nitric oxide synthase, its inhibition causes the inhibition of cAMP, PKA, SRC and nitric oxide synthase signaling. Following this chain of reactions, we see that the inhibition of nitric oxide synthase reduces nitric oxide production outside the cell which results in vasoconstriction. On a different end of this reaction chain, the inhibition of SRC in essence causes the activation of Caspase 3 and Caspase 9. This Caspase cascade leads to cell apoptosis. The net result of all these reactions is a decreased sympathetic effect on cardiac cells, causing the heart rate to slow and arterial blood pressure to lower; thus, esmolol administration and binding reduces resting heart rate, cardiac output, afterload, blood pressure and orthostatic hypotension. By prolonging diastolic time, it can prevent re-infarction. Esmolol also reduce sympathetic activity and is used to treat hypertension, angina, migraine headaches, and hypertrophic subaortic stenosis. Some side effects of using esmolol may include light headedness, wheezing, and swelling of the hands and feet. It can be found under the brand name Brevibloc.

References:
PMID 29126136, PMID 8104725, PMID 22515557, PMID 10441323, PMID 10441324, PMID 2844796, PMID 1374913, PMID 11241183, PMID 14702039, PMID 15046072, PMID 8809036, PMID 11159936, PMID 12891677

Pathway: Esmolol Action Pathway (New) (SMP0126202)